Organism: Sepia officinalis (Common cuttlefish)

Member: Cytochrome c oxidase subunit 1, gene COI, UniProt Q8WEW3, EC 7.1.1.9
  4 Fe(II)-[cytochrome c] + O2 + 8 H(+)(in) => 4 Fe(III)-[cytochrome c] + 2 H2O + 4 H(+)(out) [RHEA:11436]
  Cofactors: heme, Cu cation
  Location: Mitochondrion inner membrane; Multi-pass membrane protein
  Evidence for the pathway: by similarity

Pathway: oxidative phosphorylation (energy metabolism) in Sepia officinalis (Common cuttlefish).
